Pathway figure: C-Phycocyanin-derived Phycocyanobilin as a Potential Nutraceutical Approach for Major Neurodegenerative Disorders and COVID-19-induced Damage to the Nervous System
Paper: C-Phycocyanin-derived Phycocyanobilin as a Potential Nutraceutical Approach for Major Neurodegenerative Disorders and COVID-19-induced Damage to the Nervous System. Giselle Pentón-Rol, et al. Curr Neuropharmacol. 2021 Dec 13;19(12):2250-2275. PMC9185767, F2
Automatic matches of the figure's words to Homo sapiens gene names (unchecked): HMOX1, UGT1A1, UGT1A10, UGT1A8, UGT1A7, UGT1A6, UGT1A4, DECR1, BLVRA

Caption: Heme catabolism pathway in mammals. Labile (protein free) heme group is catabolized by the inducible enzyme heme oxygenase-1 (HO-1) into Biliverdin, carbon monoxide (CO) and Fe2+. Biliverdin can be converted into Bilirubin by the enzymatic activity of Biliverdin Reductase (BVR, type A in adults, type B in fetus). In the opposite direction, Bilirubin can produce Biliverdin through the reduction of Reactive Oxygen Species (ROS). Bilirubin acts as an endogenous ROS scavenger, mediates signaling pathways, is involved in metabolism modulation and exerts anti-inflammatory actions. In the liver, uridine 5’-diphosphate glucuronosyl transferase (UGT1A1) catalyzes the conjugation of Bilirubin with glucuronic acid producing a hydrophilic derivative for bile and urine excretion. The gut microbiota can transform these Bilirubin mono- and di-glucuronides into urobilinogen, which is excreted in the feces. (A higher resolution / colour version of this figure is available in the electronic copy of the article).
